Organism: Homo sapiens

Steps in order:

Step 1. TP53 binds the CCNK gene
Inputs: p-S15,S20-TP53 Tetramer + CCNK Gene
Outputs: p-S15,S20-TP53 Tetramer:CCNK Gene
Compartment: nucleoplasm
TP53 (p53) binds p53 response element located in the first intron of the CCNK (cyclin K) gene (Mori et al. 2002).
Where:
  p-S15,S20-TP53 Tetramer = complex of 4 p-S15,S20-TP53
  p-S15,S20-TP53: with O-phospho-L-serine at 20, O-phospho-L-serine at 15
  p-S15,S20-TP53 Tetramer:CCNK Gene = complex of p-S15,S20-TP53 Tetramer, CCNK Gene
Evidence (PubMed): 11988847
Follows, from another pathway: CHEK2 phosphorylates TP53; CHEK1 phosphorylates TP53; PLK3 phosphorylates TP53
Followed by: step 2

Step 2. TP53 stimulates CCNK expression
Inputs: CCNK Gene
Outputs: CCNK
Compartment: nucleoplasm
Activators (+): p-S15,S20-TP53 Tetramer:CCNK Gene (active unit: p-S15,S20-TP53 Tetramer)
TP53 (p53) binding to the p53 response element in the first intron of the CCNK (cyclin K) gene stimulates CCNK transcription (Mori et al. 2002).
Evidence (PubMed): 11988847
Followed by: step 3, step 7

Step 3. CCNK binds CDK12
Inputs: CCNK + CDK12
Outputs: CCNK:CDK12
Compartment: nucleoplasm
Cyclin K (CCNK) forms a complex with CDK12 (Blazek et al. 2011).
Where:
  CCNK:CDK12 = complex of CCNK, CDK12
Evidence (PubMed): 22012619
Followed by: step 4

Step 4. CCNK:CDK12 binds RNA Pol II at DNA repair genes
Inputs: CCNK:CDK12 + Elongation Complex at DNA Repair Genes
Outputs: CCNK:CDK12:Elongation Complex at DNA Repair Genes
Compartment: nucleoplasm
The complex of CDK12 and CCNK (cyclin K) associates with the RNA polymerase II (RNA Pol II) elongation complex at DNA repair genes encoding long primary transcripts, such as BRCA1, ATR, FANCI, FANCD2, ATM, MDC1, CHEK1, RAD51D and APEX1 (Blazek et al. 2011, Bartkowiak and Greenleaf 2015, Ekumi et al. 2015, Liang et al. 2015).
Where:
  Elongation Complex at DNA Repair Genes = complex of TFIIH, ELL, FACT complex, Elongin Complex, TCEA1, Hyperphosphorylated RNA Pol II at DNA repair genes
  TFIIH = complex of GTF2H2, GTF2H5, ERCC2, ERCC3, GTF2H4, CAK, GTF2H1, GTF2H3
  CAK = complex of CDK7, MNAT1, CCNH
  FACT complex = complex of SUPT16H, SSRP1
  Elongin Complex = complex of Elongin B:C complex, Elongin A
  Elongin B:C complex = complex of EloB, EloC
  Elongin A = any of EloA, TCEB3B (ELOA2)
  Hyperphosphorylated RNA Pol II at DNA repair genes = complex of DNA repair genes regulated by CDK12, Nascent mRNAs of DNA repair genes regulated by CDK12, CTDP1, NELF complex, DSIF complex, RNA Polymerase II holoenzyme complex (hyperphosphorylated):TFIIF complex, P-TEFb complex
  DNA repair genes regulated by CDK12 = any of FANCI Gene, FANCD2 Gene, BRCA1 gene, ATR Gene, ATM Gene, CHEK1 Gene, MDC1 Gene, RAD51D gene
  Nascent mRNAs of DNA repair genes regulated by CDK12 = any of FANCI nascent mRNA, FANCD2 nascent mRNA, BRCA1 nascent mRNA, ATR nascent mRNA, ATM nascent mRNA, CHEK1 nascent mRNA, MDC1 nascent mRNA, RAD51D nascent mRNA
  NELF complex = complex of NELFB, NELFA, NELFE, NELFCD
  DSIF complex = complex of SUPT4H1, p-SUPT5H
  p-SUPT5H: with phosphorylated residue
  RNA Polymerase II holoenzyme complex (hyperphosphorylated):TFIIF complex = complex of p-POLR2, TFIIF
  p-POLR2 = complex of POLR2J, POLR2G, POLR2H, POLR2E, POLR2L, POLR2B, POLR2K, POLR2I, POLR2D, p-S2,S5(CTD)-POLR2A, POLR2F, POLR2C
  p-S2,S5(CTD)-POLR2A: with O-phospho-L-serine at 1843, O-phospho-L-serine at 1847, O-phospho-L-serine at 1850, O-phospho-L-serine at 1857, O-phospho-L-serine at 1861, O-phospho-L-serine at 1864, O-phospho-L-serine at 1868, O-phospho-L-serine at 1871, O-phospho-L-serine at 1875, O-phospho-L-serine at 1878, O-phospho-L-serine at 1882, O-phospho-L-serine at 1889, O-phospho-L-serine at 1892, O-phospho-L-serine at 1896, O-phospho-L-serine at 1899, O-phospho-L-serine at 1906, O-phospho-L-serine at 1910, O-phospho-L-serine at 1913, O-phospho-L-serine at 1917, O-phospho-L-serine at 1920, O-phospho-L-serine at 1924, O-phospho-L-serine at 1927, O-phospho-L-serine at 1931, O-phospho-L-serine at 1934
  TFIIF = complex of GTF2F2, GTF2F1
  P-TEFb complex = complex of CDK9, CCNT1,CCNT2,CCNK
  CCNT1,CCNT2,CCNK = any of CCNK, CCNT1, CCNT2
  CCNK:CDK12:Elongation Complex at DNA Repair Genes = complex of CCNK:CDK12, Elongation Complex at DNA Repair Genes
Evidence (PubMed): 25712099, 25429106, 25561469, 22012619
Followed by: step 5

Step 5. CDK12 phosphorylates RNA Pol II CTD at DNA repair genes
Inputs: ATP + CCNK:CDK12:Elongation Complex at DNA Repair Genes
Outputs: ADP + CCNK:CDK12:CDK12-Phosphorylated Elongation Complex at DNA repair genes
Compartment: nucleoplasm
Catalysed by: CCNK:CDK12:Elongation Complex at DNA Repair Genes, cyclin-dependent protein serine/threonine kinase activity (active unit: CCNK:CDK12) (EC 2.7.11.22)
CDK12, in complex with CCNK (cyclin K), phosphorylates heptapeptide repeats in the C-terminal domain (CTD) of the RNA polymerase II (RNA Pol II) subunit POLR2A. CDK12 may require phosphorylation of its threonine residue T893 to achieve full catalytic activity, but the activating kinase is not known. CDK12-mediated phosphorylation of the CTD of POLR2A occurs after the heptapeptide repeats in the CTD of POLR2A undergo phosphorylation by the CDK9-containing P-TEFb complex. It is unclear whether CDK12 acts on the second serine or the fifth serine or both in the YSPTSPS repeats. The mammalian POLR2A contains 52 heptapeptide repeats that start at amino acid position 1615. The exact localization of CDK9 and CDK12 target sites relative to the full-length POLR2A is not known. CDK12-mediated phosphorylation of the pre-phosphorylated RNA Pol II complex is important for the transcription of a group of genes with long and complex structures, involved in DNA repair (Blazek et al. 2011, Cheng et al. 2012, Bosken et al. 2014, Bartkowiak and Greenleaf 2015, Liang et al. 2015).
Where:
  CCNK:CDK12:CDK12-Phosphorylated Elongation Complex at DNA repair genes = complex of CDK12-Phosphorylated Elongation Complex, CCNK:CDK12
  CDK12-Phosphorylated Elongation Complex = complex of TFIIH, ELL, FACT complex, Elongin Complex, TCEA1, CDK12-phosphorylated RNA Pol II at DNA repair genes
  CDK12-phosphorylated RNA Pol II at DNA repair genes = complex of DNA repair genes regulated by CDK12, p-3S-RNA Pol II:TFIIF, Nascent mRNAs of DNA repair genes regulated by CDK12, CTDP1, NELF complex, DSIF complex, P-TEFb complex
  p-3S-RNA Pol II:TFIIF = complex of p-3S-RNA Pol II, TFIIF
  p-3S-RNA Pol II = complex of POLR2J, POLR2G, POLR2H, POLR2E, POLR2L, POLR2B, POLR2K, p-3S-POLR2A, POLR2I, POLR2D, POLR2F, POLR2C
  p-3S-POLR2A: with 3 x O-phospho-L-serine
Evidence (PubMed): 22988298, 25429106, 25561469, 22012619, 24662513
Followed by: step 6

Step 6. CDK12 stimulates expression of DNA repair genes
Inputs: DNA repair genes regulated by CDK12
Outputs: BRCA1, ATR, FANCD2, FANCI, ATM, MDC1, CHEK1, RAD51D
Compartment: nucleoplasm
Activators (+): CCNK:CDK12:CDK12-Phosphorylated Elongation Complex at DNA repair genes
CDK12-mediated phosphorylation of the C-terminal domain (CTD) of the RNA polymerase II (RNA Pol II) subunit POLR2A (Rpb1) positively regulates transcription and, hence, expression of a set of DNA repair genes that encode long primary transcripts. CDK12, in complex with the TP53-regulated CCNK (cyclin K), phosphorylates POLR2A that was pre-phosphorylated by the CDK9-containing complex P-TEFb. CDK12-mediated phosphorylation of POLR2A is thought to increase the processivity of the RNA Pol II, enabling efficient transcription of long DNA repair genes (Blazek et al. 2011, Cheng et al. 2012, Bosken et al. 2014, Bartkowiak and Greenleaf 2015). CDK12 was shown to colocalize with the RNA Pol II complex at FANCD2, FANCI, ATM, CHEK1, MDC1, RAD51D and ATR gene loci (Ekumi et al. 2015) and to be necessary for achieving sufficient BRCA1 expression (Blazek et al. 2011). CDK12 positively regulates the expression of APEX1, involved in base excision repair (Liang et al. 2015). Recurrent CDK12 mutations are found in ovarian cancer. These mutations affect either the catalytic cleft of CDK12 or disable the interaction of CDK12 with CCNK, resulting in the loss of CDK12 function. Ovarian tumors that harbour inactivating CDK12 mutations exhibit decreased BRCA1 levels, defective homologous recombination repair, increased sensitivity to DNA crosslinking agents, and sensitivity to PARP inhibitors (Joshi et al. 2014, Ekumi et al. 2015).
Where:
  BRCA1, ATR, FANCD2, FANCI, ATM, MDC1, CHEK1, RAD51D = any of FANCI, FANCD2, BRCA1, ATR, ATM, CHEK1, MDC1, RAD51D
Evidence (PubMed): 22988298, 25712099, 25429106, 24554720, 25561469, 22012619, 24662513

Step 7. CCNK binds CDK13
Inputs: CDK13 + CCNK
Outputs: CCNK:CDK13
Compartment: nucleoplasm
Cyclin K (CCNK) forms a complex with CDK13 (Blazek et al. 2011).
Where:
  CCNK:CDK13 = complex of CDK13, CCNK
Evidence (PubMed): 22012619

Step 8. TP53 and AP-1 bind the MSH2 promoter
Inputs: p-S15,S20-TP53 Tetramer + p-2S-JUN:(p-2S,2T-FOS,P-2T-ATF2) + MSH2 Gene
Outputs: AP-1:p-S15,S20-TP53 Tetramer:MSH2 Gene
Compartment: nucleoplasm
TP53 (p53) binds to the p53 response element in the promoter of the MSH2 gene. The p53 response element is flanked by two AP-1 sites. The AP-1 transcription factor complex binds the MSH2 promoter cooperatively with TP53 (Scherer et al. 2000). An additional p53 response element in closer proximity to the MSH2 transcription start site has been reported that does not involve a nearby AP-1 binding site (Warnick et al. 2001).
Where:
  p-2S-JUN:(p-2S,2T-FOS,P-2T-ATF2) = any of p-2S-cJUN:p-2S,2T-cFOS, p-2S-cJUN:p-2T-ATF2
  p-2S-cJUN:p-2S,2T-cFOS = complex of phosphorylated c-FOS, p-S63,S73-JUN
  phosphorylated c-FOS: with O-phospho-L-serine at 362, O-phospho-L-serine at 374, O-phospho-L-threonine at 325, O-phospho-L-threonine at 331
  p-S63,S73-JUN: with O-phospho-L-serine at 63, O-phospho-L-serine at 73
  p-2S-cJUN:p-2T-ATF2 = complex of p-S63,S73-JUN, p-T69,T71-ATF2
  p-T69,T71-ATF2: with O-phospho-L-threonine at 71, O-phospho-L-threonine at 69
  AP-1:p-S15,S20-TP53 Tetramer:MSH2 Gene = complex of p-S15,S20-TP53 Tetramer, p-2S-JUN:(p-2S,2T-FOS,P-2T-ATF2), MSH2 Gene
Evidence (PubMed): 11350971, 10984493
Follows, from another pathway: CHEK2 phosphorylates TP53; CHEK1 phosphorylates TP53; PLK3 phosphorylates TP53
Followed by: step 9

Step 9. TP53 and AP-1 stimulate MSH2 expression
Inputs: MSH2 Gene
Outputs: MSH2
Compartment: nucleoplasm
Activators (+): AP-1:p-S15,S20-TP53 Tetramer:MSH2 Gene (active unit: p-2S-JUN:(p-2S,2T-FOS,P-2T-ATF2), p-S15,S20-TP53 Tetramer)
TP53 and the AP-1 transcription factor complex cooperatively stimulate transcription of the MSH2 gene, involved in DNA mismatch repair, by binding to adjacent sites in the MSH2 promoter (Scherer et al. 2001). TP53 may stimulate transcription of MSH2 independently of the AP-1 complex when bound to a different p53 response element in the MSH2 promoter (Warnick et al. 2001).
Evidence (PubMed): 11350971, 10984493
Leads on, in another pathway, to: Formation of MSH2:MSH6 Complex; Formation of MSH2:MSH3 Complex

Step 10. TP53 binds the DDB2 gene
Inputs: p-S15,S20-TP53 Tetramer + DDB2 Gene
Outputs: p-S15,S20-TP53 Tetramer:DDB2 Gene
Compartment: nucleoplasm
TP53 (p53) binds the p53 response element in the 5'UTR-encoding region of the DDB2 gene. The p53 response element is present in the human DDB2 gene, but absent from the mouse Ddb2 gene (Tan and Chu 2002).
Where:
  p-S15,S20-TP53 Tetramer:DDB2 Gene = complex of p-S15,S20-TP53 Tetramer, DDB2 Gene
Evidence (PubMed): 11971958
Follows, from another pathway: CHEK2 phosphorylates TP53; CHEK1 phosphorylates TP53; PLK3 phosphorylates TP53
Followed by: step 11

Step 11. TP53 stimulates DDB2 expression
Inputs: DDB2 Gene
Outputs: DDB2
Compartment: nucleoplasm
Activators (+): p-S15,S20-TP53 Tetramer:DDB2 Gene (active unit: p-S15,S20-TP53 Tetramer)
TP53 (p53) stimulates transcription of the DDB2 gene, involved in nucleotide excision repair, by binding to the p53 response element in the 5'UTR-encoding region of the DDB2 gene (Tan and Chu 2002).
Evidence (PubMed): 11971958

Step 12. TP53 binds the FANCC gene
Inputs: p-S15,S20-TP53 Tetramer + FANCC Gene (LOC105376156)
Outputs: p-S15,S20-TP53 Tetramer:FANCC Gene
Compartment: nucleoplasm
TP53 (p53) binds the p53 response element in the promoter of the FANCC (Fanconi anemia group C) gene (Liebetrau et al. 1997).
Where:
  p-S15,S20-TP53 Tetramer:FANCC Gene = complex of p-S15,S20-TP53 Tetramer, FANCC Gene (LOC105376156)
Evidence (PubMed): 9063748
Follows, from another pathway: CHEK2 phosphorylates TP53; CHEK1 phosphorylates TP53; PLK3 phosphorylates TP53
Followed by: step 13

Step 13. TP53 stimulates FANCC expression
Inputs: FANCC Gene (LOC105376156)
Outputs: FANCC
Compartment: nucleoplasm
Activators (+): p-S15,S20-TP53 Tetramer:FANCC Gene (active unit: p-S15,S20-TP53 Tetramer)
TP53 (p53) stimulates transcription of the FANCC (Fanconi anemia group C) gene, involved in the Fanconi anemia pathway that repairs DNA interstrand crosslinks, by binding to the p53 response element in the FANCC promoter (Liebetrau et al. 1997).
Evidence (PubMed): 9063748
Leads on, in another pathway, to: FA core complex assembles at DNA interstrand crosslinks (ICLs)

Step 14. TP53 binds the PMS2 gene
Inputs: p-S15,S20-TP53 Tetramer + PMS2 Gene
Outputs: p-S15,S20-TP53 Tetramer:PMS2 Gene
Compartment: nucleoplasm
TP53 (p53) binds the p53 response element in the first intron of the PMS2 gene (Chen and Sadowski 2005).
Where:
  p-S15,S20-TP53 Tetramer:PMS2 Gene = complex of p-S15,S20-TP53 Tetramer, PMS2 Gene
Evidence (PubMed): 15781865
Follows, from another pathway: CHEK2 phosphorylates TP53; CHEK1 phosphorylates TP53; PLK3 phosphorylates TP53
Followed by: step 15

Step 15. TP53 stimulates PMS2 expression
Inputs: PMS2 Gene
Outputs: PMS2
Compartment: nucleoplasm
Activators (+): p-S15,S20-TP53 Tetramer:PMS2 Gene (active unit: p-S15,S20-TP53 Tetramer)
TP53 (p53) stimulates transcription of PMS2, involved in DNA mismatch repair, by binding to the p53 response element in the first intron of the PMS2 gene (Chen and Sadowski 2005).
Evidence (PubMed): 15781865
Leads on, in another pathway, to: Formation of MSH1:PMS2 Complex

Step 16. TP53 binds the MLH1 gene
Inputs: p-S15,S20-TP53 Tetramer + MLH1 Gene
Outputs: p-S15,S20-TP53 Tetramer:MLH1 Gene
Compartment: nucleoplasm
TP53 (p53) binds the p53 response element in the first intron of the MLH1 gene (Chen and Sadowski 2005).
Where:
  p-S15,S20-TP53 Tetramer:MLH1 Gene = complex of p-S15,S20-TP53 Tetramer, MLH1 Gene
Evidence (PubMed): 15781865
Follows, from another pathway: CHEK2 phosphorylates TP53; CHEK1 phosphorylates TP53; PLK3 phosphorylates TP53
Followed by: step 17

Step 17. TP53 stimulates MLH1 expression
Inputs: MLH1 Gene
Outputs: MLH1
Compartment: nucleoplasm
Activators (+): p-S15,S20-TP53 Tetramer:MLH1 Gene (active unit: p-S15,S20-TP53 Tetramer)
TP53 (p53) stimulates transcription of the MLH1 gene, involved in DNA mismatch repair, by binding to the p53 response element in the first intron of the MLH1 gene (Chen and Sadowski 2005).
Evidence (PubMed): 15781865
Leads on, in another pathway, to: Formation of MSH1:PMS2 Complex

Members (63): ATF2, ATM, ATR, BRCA1, CCNH, CCNK, CCNT1, CCNT2, CDK12, CDK13, CDK7, CDK9, CHEK1, CTDP1, DDB2, ELL, ELOA, ELOA2, ELOB, ELOC, ERCC2, ERCC3, FANCC, FANCD2, FANCI, FOS, GTF2F1, GTF2F2, GTF2H1, GTF2H2, GTF2H3, GTF2H4, GTF2H5, JUN, LOC105376156, MDC1, MLH1, MNAT1, MSH2, NELFA, NELFB, NELFCD, NELFE, PMS2, POLR2A, POLR2B, POLR2C, POLR2D, POLR2E, POLR2F, POLR2G, POLR2H, POLR2I, POLR2J, POLR2K, POLR2L, RAD51D, SSRP1, SUPT16H, SUPT4H1, SUPT5H, TCEA1, TP53

Pathway: TP53 Regulates Transcription of DNA Repair Genes
Reactome R-HSA-6796648

Part of: Transcriptional Regulation by TP53

Several DNA repair genes contain p53 response elements and their transcription is positively regulated by TP53 (p53). TP53-mediated regulation probably ensures increased protein level of DNA repair genes under genotoxic stress.
TP53 directly stimulates transcription of several genes involved in DNA mismatch repair, including MSH2 (Scherer et al. 2000, Warnick et al. 2001), PMS2 and MLH1 (Chen and Sadowski 2005). TP53 also directly stimulates transcription of DDB2, involved in nucleotide excision repair (Tan and Chu 2002), and FANCC, involved in the Fanconi anemia pathway that repairs DNA interstrand crosslinks (Liebetrau et al. 1997). Other p53 targets that can influence DNA repair functions are RRM2B (Kuo et al. 2012), XPC (Fitch et al. 2003), GADD45A (Amundson et al. 2002), CDKN1A (Cazzalini et al. 2010) and PCNA (Xu and Morris 1999). Interestingly, the responsiveness of some of these DNA repair genes to p53 activation has been shown in human cells but not for orthologous mouse genes (Jegga et al. 2008, Tan and Chu 2002). Contrary to the positive modulation of nucleotide excision repair (NER) and mismatch repair (MMR), p53 can negatively modulate base excision repair (BER), by down-regulating the endonuclease APEX1 (APE1), acting in concert with SP1 (Poletto et al. 2016).
Expression of several DNA repair genes is under indirect TP53 control, through TP53-mediated stimulation of cyclin K (CCNK) expression (Mori et al. 2002). CCNK is the activating cyclin for CDK12 and CDK13 (Blazek et al. 2013). The complex of CCNK and CDK12 binds and phosphorylates the C-terminal domain of the RNA polymerase II subunit POLR2A, which is necessary for efficient transcription of long DNA repair genes, including BRCA1, ATR, FANCD2, FANCI, ATM, MDC1, CHEK1 and RAD51D. Genes whose transcription is regulated by the complex of CCNK and CDK12 are mainly involved in the repair of DNA double strand breaks and/or the Fanconi anemia pathway (Blazek et al. 2011, Cheng et al. 2012, Bosken et al. 2014, Bartkowiak and Greenleaf 2015, Ekumi et al. 2015).
Evidence (PubMed): 9858527, 22988298, 25712099, 12170774, 25429106, 11971958, 26773055, 22012619, 12771027, 23139867, 15781865, 11988847, 11350971, 18187580, 10984493, 9063748, 24662513, 20096807